Organism: Arabidopsis thaliana
Source: AraCyc PMN 17

Reaction steps:
1. methylglyoxal + glutathione => (R)-S-lactoylglutathione (EC 4.4.1.5)
   enzyme: lactoylglutathione lyase, encoded by AT1G67280, AT3G02720, AT1G08110, AT2G28420, AT1G11840, AT2G32090
2. (R)-S-lactoylglutathione + H2O => H+ + glutathione + (R)-lactate (EC 3.1.2.6)
   enzyme: hydroxyacylglutathione hydrolase, encoded by GLX2-2 (AT3G10850); evidence: PMID 9065762, 9349270. Note: The protein was recombinantly over-expressed in E. coli, purified and assayed [PMID 9065762, 9349270]. The recombinant protein was shown to possess hydroxyacylglutathione hydrolase activity using both (R)-S-lactoylglutathione and S-D-mandeloylglutathione as substrates [PMID 9065762].
   enzyme: hydroxyacylglutathione hydrolase, encoded by GLX2-1 (AT2G43430); evidence: PMID 9349270. Note: The protein was recombinantly over-expressed in E. coli, purified and assayed [PMID 9349270]. The recombinant protein was shown to possess hydroxyacylglutathione hydrolase activity using (R)-S-lactoylglutathione as substrates [PMID 9349270].
   enzyme: hydroxyacylglutathione hydrolase, encoded by GLX2-5 (AT2G31350); evidence: PMID 16227621. Note: The protein was recombinantly over-expressed in E. coli, purified and assayed. The recombinant protein was shown to possess hydroxyacylglutathione hydrolase activity using seven related thioesters of glutathione including (R)-S-lactoylglutathione as substrates [PMID 16227621]. Although the crystalized protein was shown to form a homodimer, the soluble protein appears to be monomeric [PMID 16227621].
3. an electron-transfer quinone + (R)-lactate [in] => an electron-transfer quinol + pyruvate [in] (EC 1.1.5.12)
   no enzyme is linked to this step in the database

Genes (11): AT1G67280, DJ1D, AT1G08110, GLYI8, GLX1, AT2G32090, GLY2, GLX2-1, GLX2-5, GLX2-4, AT5G06580

This is the pathway methylglyoxal degradation I

Identifier: PWY-5386
Pathway class: Methylglyoxal Detoxification
References: PMID 16227621, 9349270, 10597025, 15987839

Summary:
Supporting evidence for this pathway in Arabidopsis thaliana col: Enzyme(s) that catalyzes one or more of the key reactions in this pathway were predicted in Arabidopsis thaliana col. Summary from MetaCyc: General Background Methylglyoxal is produced in small amounts during glycolysis (via glycerone phosphate), fatty acid metabolism (via acetone), and protein metabolism (via aminoacetone). Methylglyoxal is highly toxic, most likely as a result of its interaction with protein side chains (see [PMID 10597025] for a review). There are several pathways for the detoxification of methylglyoxal, based on different enzymes that are able to convert methylglyoxal to less toxic compounds. These enzymes include glyoxalase enzymes, methylglyoxal reductases, aldose reductases, aldehyde reductases and methylglyoxal dehydrogenases. About This Pathway The glyoxalase system is probably the most common pathway that catalyzes the conversion of methylglyoxal to a less toxic product. In this pathway, methylglyoxal is converted to (R)-lactate via the intermediate (R)-S-lactoylglutathione by 2 enzymes: glyoxalase I isomerizes the hemithioacetal that is formed non-enzymatically from methylglyoxal and glutathione to (R)-S-lactoylglutathione. glyoxalase II hydrolyzes the thioester to (R)-lactate regenerating the glutathione in the process. The fate of (R)-lactate has been less well characterized. The most likely scenario is its conversion to pyruvate by the action of quinone-dependent D-lactate dehydrogenase, a flavoprotein specific to the D-form of lactate [PMID 497162, 12127981]. The pathway is ubiquitous in biological life, taking place in the cytosol of prokaryotes and the mitochondria of eukaryotes [PMID 15987839].
